One subsystem of OptFlux repository model iTZ479, a genome-scale metabolic model of Thermotoga maritima MSB8: 61 reactions and 96 genes.

1. acetate reversible transport via proton symport
   Acetate [cytoplasm] + H+ [cytoplasm] -> Acetate [extracellular] + H+ [extracellular]

2. L-alanine transport via ABC system
   ATP [cytoplasm] + H2O [cytoplasm] + L-Alanine [extracellular] -> ADP [cytoplasm] + L-Alanine [cytoplasm] + H+ [cytoplasm] + Phosphate [cytoplasm]
   Genes: TM_1139 and TM_1138 and TM_1136 and TM_1135 and TM_1137

3. L-arabinose transport via ABC system, EC 3.6.3.17
   ATP [cytoplasm] + H2O [cytoplasm] + L-Arabinose [extracellular] -> ADP [cytoplasm] + L-Arabinose [cytoplasm] + H+ [cytoplasm] + Phosphate [cytoplasm]

4. oligo-cellulose (6) transport via ABC system
   ATP [cytoplasm] + H2O [cytoplasm] + cellulose (n=6 repeating units) [extracellular] -> ADP [cytoplasm] + cellulose (n=6 repeating units) [cytoplasm] + H+ [cytoplasm] + Phosphate [cytoplasm]
   Genes: TM_1226 and TM_1222 and TM_1221 and TM_1220 and TM_1219

5. Cellobiose transport via ATP transporter
   ATP [cytoplasm] + H2O [cytoplasm] + cellobiose [extracellular] -> ADP [cytoplasm] + cellobiose [cytoplasm] + H+ [cytoplasm] + Phosphate [cytoplasm]
   Genes: (TM_0031 and TM_0030 and TM_0029 and TM_0028 and TM_0027) or (TM_1226 and TM_1222 and TM_1221 and TM_1220 and TM_1219)

6. oligo-cellulose transport via ABC system
   ATP [cytoplasm] + H2O [cytoplasm] + cellulose (n=4 repeating units) [extracellular] -> ADP [cytoplasm] + cellulose (n=4 repeating units) [cytoplasm] + H+ [cytoplasm] + Phosphate [cytoplasm]
   Genes: TM_1226 and TM_1222 and TM_1221 and TM_1220 and TM_1219

7. CO2 transporter via diffusion
   CO2 [extracellular] <-> CO2 [cytoplasm]
   Genes: S_0001

8. cytosine transport in via proton symport
   Cytosine [extracellular] + H+ [extracellular] -> Cytosine [cytoplasm] + H+ [cytoplasm]

9. iron (III) transport via ABC system, EC 3.6.3.30
   ATP [cytoplasm] + H2O [cytoplasm] + Fe3+ [extracellular] -> ADP [cytoplasm] + Fe3+ [cytoplasm] + H+ [cytoplasm] + Phosphate [cytoplasm]
   Genes: (TM_0191 and TM_0189 and TM_0190) or (TM_0078 and TM_0080 and TM_0079)

10. Fructose transport via ATP transporter
   ATP [cytoplasm] + H2O [cytoplasm] + D-Fructose [extracellular] -> ADP [cytoplasm] + D-Fructose [cytoplasm] + H+ [cytoplasm] + Phosphate [cytoplasm]

11. galactomannan transport via ABC system
   ATP [cytoplasm] + H2O [cytoplasm] + galactomannan(n=4 repeat units mannose, alpha-1,4 man) [extracellular] -> ADP [cytoplasm] + galactomannan(n=4 repeat units mannose, alpha-1,4 man) [cytoplasm] + H+ [cytoplasm] + Phosphate [cytoplasm]
   Genes: TM_1746 and TM_1747 and TM_1748 and TM_1749 and TM_1750

12. galactomannan transport via ABC system
   ATP [cytoplasm] + H2O [cytoplasm] + galactomannan(n=6 repeat units mannose, alpha-1,4 man) [extracellular] -> ADP [cytoplasm] + galactomannan(n=6 repeat units mannose, alpha-1,4 man) [cytoplasm] + H+ [cytoplasm] + Phosphate [cytoplasm]
   Genes: TM_1746 and TM_1747 and TM_1748 and TM_1749 and TM_1750

13. D-galactose transport via ABC system, EC 3.6.3.17
   ATP [cytoplasm] + H2O [cytoplasm] + D-Galactose [extracellular] -> ADP [cytoplasm] + D-Galactose [cytoplasm] + H+ [cytoplasm] + Phosphate [cytoplasm]
   Genes: TM_1204 and TM_1203 and TM_1202

14. glucomannan transport via ABC system
   ATP [cytoplasm] + H2O [cytoplasm] + glucomannan (n=4 repeat units, glc beta-1,4 man) [extracellular] -> ADP [cytoplasm] + glucomannan (n=4 repeat units, glc beta-1,4 man) [cytoplasm] + H+ [cytoplasm] + Phosphate [cytoplasm]
   Genes: TM_1746 and TM_1747 and TM_1748 and TM_1749 and TM_1750

15. glucomannan transport via ABC system
   ATP [cytoplasm] + H2O [cytoplasm] + glucomannan (n=6 repeat units, glc beta-1,4 man) [extracellular] -> ADP [cytoplasm] + glucomannan (n=6 repeat units, glc beta-1,4 man) [cytoplasm] + H+ [cytoplasm] + Phosphate [cytoplasm]
   Genes: TM_1746 and TM_1747 and TM_1748 and TM_1749 and TM_1750

16. D-glucose transport via ABC system, EC 3.6.3.17
   ATP [cytoplasm] + H2O [cytoplasm] + D-Glucose [extracellular] -> ADP [cytoplasm] + D-Glucose [cytoplasm] + H+ [cytoplasm] + Phosphate [cytoplasm]
   Genes: TM_1204 and TM_1203 and TM_1202

17. glucan transport via ATP transporter
   ATP [cytoplasm] + H2O [cytoplasm] + beta-1,3/1,4-glucan (Barley, n=6, Glc beta1->3,4 Glc) [extracellular] -> ADP [cytoplasm] + beta-1,3/1,4-glucan (Barley, n=6, Glc beta1->3,4 Glc) [cytoplasm] + H+ [cytoplasm] + Phosphate [cytoplasm]
   Genes: TM_0300 and TM_0301 and TM_0302 and TM_0303 and TM_0304

18. glucan transport via ATP transporter
   ATP [cytoplasm] + H2O [cytoplasm] + beta-1,3/1,4-glucan (Barley, n=4, Glc beta1->3,4 Glc) [extracellular] -> ADP [cytoplasm] + beta-1,3/1,4-glucan (Barley, n=4, Glc beta1->3,4 Glc) [cytoplasm] + H+ [cytoplasm] + Phosphate [cytoplasm]
   Genes: TM_0300 and TM_0301 and TM_0302 and TM_0303 and TM_0304

19. sn-Glycerol 3-phosphate transport via ABC system, EC 3.6.3.20
   ATP [cytoplasm] + H2O [cytoplasm] + Glycerol 3-phosphate [extracellular] -> ADP [cytoplasm] + Glycerol 3-phosphate [cytoplasm] + H+ [cytoplasm] + Phosphate [cytoplasm]
   Genes: TM_1121 and TM_1120 and TM_1122

20. glycerol transport via uniport (facilitated diffusion)
   Glycerol [extracellular] -> Glycerol [cytoplasm]
   Genes: TM_1429

21. H2O transport via diffusion
   H2O [extracellular] <-> H2O [cytoplasm]
   Genes: S_0001

22. h2s transport (diffusion)
   Hydrogen sulfide [extracellular] <-> Hydrogen sulfide [cytoplasm]
   Genes: S_0001

23. hydrogen transport
   H2 [cytoplasm] <-> H2 [extracellular]

24. bicarbonate transport via ABC
   ATP [cytoplasm] + H2O [cytoplasm] + Bicarbonate [extracellular] -> ADP [cytoplasm] + H+ [cytoplasm] + Bicarbonate [cytoplasm] + Phosphate [cytoplasm]
   Genes: TM_0202 and TM_0204 and TM_0203

25. L-isoleucine transport via ABC system
   ATP [cytoplasm] + H2O [cytoplasm] + L-Isoleucine [extracellular] -> ADP [cytoplasm] + H+ [cytoplasm] + L-Isoleucine [cytoplasm] + Phosphate [cytoplasm]
   Genes: TM_1139 and TM_1138 and TM_1136 and TM_1135 and TM_1137

26. inositol transport in via ABC transport
   ATP [cytoplasm] + H2O [cytoplasm] + myo-Inositol [extracellular] -> ADP [cytoplasm] + H+ [cytoplasm] + myo-Inositol [cytoplasm] + Phosphate [cytoplasm]
   Genes: TM_0418 and TM_0419 and TM_0420 and TM_0421

27. L-lactate transport in via proton symport
   H+ [extracellular] + L-Lactate [extracellular] -> H+ [cytoplasm] + L-Lactate [cytoplasm]

28. lactose transport via ABC system (import)
   ATP [cytoplasm] + H2O [cytoplasm] + Lactose [extracellular] -> ADP [cytoplasm] + H+ [cytoplasm] + Lactose [cytoplasm] + Phosphate [cytoplasm]
   Genes: TM_1194 and TM_1196 and TM_1197 and TM_1198 and TM_1199

29. L-leucine transport via ABC system
   ATP [cytoplasm] + H2O [cytoplasm] + L-Leucine [extracellular] -> ADP [cytoplasm] + H+ [cytoplasm] + L-Leucine [cytoplasm] + Phosphate [cytoplasm]
   Genes: TM_1139 and TM_1138 and TM_1136 and TM_1135 and TM_1137

30. Laminoribiose transport via ABC-transporter
   ATP [cytoplasm] + H2O [cytoplasm] + Laminaribiose [extracellular] -> ADP [cytoplasm] + H+ [cytoplasm] + Laminaribiose [cytoplasm] + Phosphate [cytoplasm]
   Genes: (TM_0031 and TM_0030 and TM_0029 and TM_0028 and TM_0027) or (TM_1204 and TM_1203 and TM_1202)

31. Maltotriose transport via ABC system, EC 3.6.3
   ATP [cytoplasm] + H2O [cytoplasm] + Maltotriose [extracellular] -> ADP [cytoplasm] + H+ [cytoplasm] + Maltotriose [cytoplasm] + Phosphate [cytoplasm]
   Genes: (TM_1839 and TM_1837 and TM_1836) or (TM_1204 and TM_1203 and TM_1202)

32. maltotetraose transport via ABC system, EC 3.6.3
   ATP [cytoplasm] + H2O [cytoplasm] + Maltotetraose [extracellular] -> ADP [cytoplasm] + H+ [cytoplasm] + Maltotetraose [cytoplasm] + Phosphate [cytoplasm]
   Genes: TM_1204 and TM_1203 and TM_1202

33. maltose transport via ABC system, EC 3.6.3.19
   ATP [cytoplasm] + H2O [cytoplasm] + Maltose [extracellular] -> ADP [cytoplasm] + H+ [cytoplasm] + Maltose [cytoplasm] + Phosphate [cytoplasm]
   Genes: (TM_1204 and TM_1203 and TM_1202) or (TM_1839 and TM_1837 and TM_1836)

34. mannobiose transport via ABC transporter
   ATP [cytoplasm] + H2O [cytoplasm] + Mannobiose (beta-1,4) [extracellular] -> ADP [cytoplasm] + H+ [cytoplasm] + Mannobiose (beta-1,4) [cytoplasm] + Phosphate [cytoplasm]
   Genes: (TM_1223 and TM_1222 and TM_1221 and TM_1220 and TM_1219) or (TM_1226 and TM_1222 and TM_1221 and TM_1220 and TM_1219)

35. mannotriose transport via ABC transporter
   ATP [cytoplasm] + H2O [cytoplasm] + mannotriose (beta-1,4) [extracellular] -> ADP [cytoplasm] + H+ [cytoplasm] + mannotriose (beta-1,4) [cytoplasm] + Phosphate [cytoplasm]
   Genes: TM_1226 and TM_1222 and TM_1221 and TM_1220 and TM_1219

36. mannotetraose transport via ABC transporter
   ATP [cytoplasm] + H2O [cytoplasm] + mannotetraose [extracellular] -> ADP [cytoplasm] + H+ [cytoplasm] + mannotetraose [cytoplasm] + Phosphate [cytoplasm]
   Genes: TM_1226 and TM_1222 and TM_1221 and TM_1220 and TM_1219

37. mannose transport via ABC transporter
   ATP [cytoplasm] + H2O [cytoplasm] + D-Mannose [extracellular] -> ADP [cytoplasm] + H+ [cytoplasm] + D-Mannose [cytoplasm] + Phosphate [cytoplasm]

38. melibiose transport via ABC system (import)
   ATP [cytoplasm] + H2O [cytoplasm] + Melibiose [extracellular] -> ADP [cytoplasm] + H+ [cytoplasm] + Melibiose [cytoplasm] + Phosphate [cytoplasm]
   Genes: TM_1204 and TM_1203 and TM_1202

39. magnesium transport in/out via permease (no H+)
   magnesium [cytoplasm] <-> magnesium [extracellular]
   Genes: TM_1161 or TM_0561

40. sodium transport (uniport)
   Sodium [extracellular] -> Sodium [cytoplasm]
   Genes: TM_1088 and TM_1089

41. ammonia reversible transport
   Ammonium [extracellular] <-> Ammonium [cytoplasm]
   Genes: TM_0402

42. phosphate transport via ABC system, EC 3.6.3.27
   ATP [cytoplasm] + H2O [cytoplasm] + Phosphate [extracellular] -> ADP [cytoplasm] + H+ [cytoplasm] + 2 Phosphate [cytoplasm]
   Genes: TM_1262 and TM_1261 and TM_1263 and TM_1264

43. phosphate transport in via proton symport
   H+ [extracellular] + Phosphate [extracellular] -> H+ [cytoplasm] + Phosphate [cytoplasm]
   Genes: TM_0261 or TM_0917

44. putrescine transport via ABC system, EC 3.6.3.31
   ATP [cytoplasm] + H2O [cytoplasm] + Putrescine [extracellular] -> ADP [cytoplasm] + H+ [cytoplasm] + Phosphate [cytoplasm] + Putrescine [cytoplasm]
   Genes: TM_1376 and TM_1377 and TM_1378 and TM_1375

45. raffinose transport via ABC system (import)
   ATP [cytoplasm] + H2O [cytoplasm] + Raffinose [extracellular] -> ADP [cytoplasm] + H+ [cytoplasm] + Phosphate [cytoplasm] + Raffinose [cytoplasm]
   Genes: TM_1204 and TM_1203 and TM_1202

46. D-ribose transport via ABC system, EC 3.6.3.17
   ATP [cytoplasm] + H2O [cytoplasm] + D-Ribose [extracellular] -> ADP [cytoplasm] + H+ [cytoplasm] + Phosphate [cytoplasm] + D-Ribose [cytoplasm]
   Genes: TM_0956 and TM_0958 and TM_0955 and TM_0959

47. L-rhamnose transport (ATP-dependent)
   ATP [cytoplasm] + H2O [cytoplasm] + L-Rhamnose [extracellular] -> ADP [cytoplasm] + H+ [cytoplasm] + Phosphate [cytoplasm] + L-Rhamnose [cytoplasm]
   Genes: TM_1067 and TM_1066 and TM_1065 and TM_1064 and TM_1063

48. spermidine transport via ABC system, EC 3.6.3.31
   ATP [cytoplasm] + H2O [cytoplasm] + Spermidine [extracellular] -> ADP [cytoplasm] + H+ [cytoplasm] + Phosphate [cytoplasm] + Spermidine [cytoplasm]
   Genes: TM_1376 and TM_1377 and TM_1378 and TM_1375

49. sucrose transport in via ABC transport
   ATP [cytoplasm] + H2O [cytoplasm] + Sucrose [extracellular] -> ADP [cytoplasm] + H+ [cytoplasm] + Phosphate [cytoplasm] + Sucrose [cytoplasm]

50. sulfur diffusion
   Sulfur [extracellular] <-> Sulfur [cytoplasm]
   Genes: S_0001

51. L-threonine transport via ABC system
   ATP [cytoplasm] + H2O [cytoplasm] + L-Threonine [extracellular] -> ADP [cytoplasm] + H+ [cytoplasm] + Phosphate [cytoplasm] + L-Threonine [cytoplasm]
   Genes: TM_1139 and TM_1138 and TM_1136 and TM_1135 and TM_1137

52. trehalose  transport via ABC system
   ATP [cytoplasm] + H2O [cytoplasm] + Trehalose [extracellular] -> ADP [cytoplasm] + H+ [cytoplasm] + Phosphate [cytoplasm] + Trehalose [cytoplasm]
   Genes: TM_1839 and TM_1837 and TM_1836

53. uracil transport via facilated diffusion
   Uracil [extracellular] <-> Uracil [cytoplasm]
   Genes: TM_0819

54. L-valine transport via ABC system
   ATP [cytoplasm] + H2O [cytoplasm] + L-Valine [extracellular] -> ADP [cytoplasm] + H+ [cytoplasm] + Phosphate [cytoplasm] + L-Valine [cytoplasm]
   Genes: TM_1139 and TM_1138 and TM_1136 and TM_1135 and TM_1137

55. xanthine transport in via proton symport
   H+ [extracellular] + Xanthine [extracellular] -> H+ [cytoplasm] + Xanthine [cytoplasm]

56. Xanthosine transport via proton symport
   H+ [extracellular] + Xanthosine [extracellular] <-> H+ [cytoplasm] + Xanthosine [cytoplasm]

57. Xylotriose ABC transport
   ATP [cytoplasm] + H2O [cytoplasm] + xylotriose [extracellular] -> ADP [cytoplasm] + H+ [cytoplasm] + Phosphate [cytoplasm] + xylotriose [cytoplasm]
   Genes: TM_0071 and TM_0072 and TM_0073 and TM_0074 and TM_0075

58. oligo-xylan ABC transport
   ATP [cytoplasm] + H2O [cytoplasm] + Xylan (4 backbone units, 1 glcur side chain) [extracellular] -> ADP [cytoplasm] + H+ [cytoplasm] + Phosphate [cytoplasm] + Xylan (4 backbone units, 1 glcur side chain) [cytoplasm]
   Genes: (TM_0071 and TM_0072 and TM_0073 and TM_0074 and TM_0075) or (TM_0060 and TM_0056 and TM_0057 and TM_0058 and TM_0059)

59. Xylobiose ABC transport
   ATP [cytoplasm] + H2O [cytoplasm] + Xylobiose [extracellular] -> ADP [cytoplasm] + H+ [cytoplasm] + Phosphate [cytoplasm] + Xylobiose [cytoplasm]
   Genes: TM_0071 and TM_0072 and TM_0073 and TM_0074 and TM_0075

60. D-xylose transport via ABC system
   ATP [cytoplasm] + H2O [cytoplasm] + D-Xylose [extracellular] -> ADP [cytoplasm] + H+ [cytoplasm] + Phosphate [cytoplasm] + D-Xylose [cytoplasm]
   Genes: (TM_0112 and TM_0114 and TM_0115) or (TM_0071 and TM_0072 and TM_0073 and TM_0074 and TM_0075) or (TM_0060 and TM_0056 and TM_0057 and TM_0058 and TM_0059)

61. zinc transport via ABC system, EC 3.6.3.5
   ATP [cytoplasm] + H2O [cytoplasm] + Zinc [extracellular] -> ADP [cytoplasm] + H+ [cytoplasm] + Phosphate [cytoplasm] + Zinc [cytoplasm]
   Genes: TM_0123 and TM_0125 and TM_0124

Subsystem: Transport